SPG7: pathway-derived functional interactions
Reactome functional interaction network. Organism: Homo sapiens.

SPG7 acts on [catalysis, same complex, shared input] SMDT1.
SPG7 is acted on by [catalysis] PMPCA, PMPCB.
SPG7 is functionally linked, without direction, to [same complex] AFG3L2, MAIP1, PHB1, PHB2.